Reaction: H(+) + ADP + 1-PHOSPHATIDYL-1D-MYO-INOSITOL-35-BISPH = ATP + CPD-177
Mass and charge balanced.
Compounds:
- H(+) (MNXM1; mnx:PROTON), H, charge 1, SMILES [H+]
- ADP (MNXM40333; chebi:456216), C10H12N5O10P2, charge -3, SMILES NC1=NC=NC2=C1N=CN2[C@@H]1O[C@H](COP(=O)([O-])OP(=O)([O-])[O-])[C@@H](O)[C@H]1O
- 1-PHOSPHATIDYL-1D-MYO-INOSITOL-35-BISPH (MNXM453137; seedM:cpd21783), C11H14O19P3*2, charge -5, SMILES [*]C(=O)OC[C@H](COP(=O)([O-])O[C@@H]1[C@H](O)[C@H](OP(=O)([O-])[O-])[C@@H](O)[C@H](OP(=O)([O-])[O-])[C@H]1O)OC([*])=O
- ATP (MNXM3; chebi:30616), C10H12N5O13P3, charge -4, SMILES NC1=NC=NC2=C1N=CN2[C@@H]1O[C@H](COP(=O)([O-])OP(=O)([O-])OP(=O)([O-])[O-])[C@@H](O)[C@H]1O
- CPD-177 (MNXM507025; seedM:cpd24354), C11H15O16P2*2, charge -3, SMILES [*]C(=O)OC[C@H](COP(=O)([O-])O[C@@H]1[C@H](O)[C@H](OP(=O)([O-])[O-])[C@@H](O)[C@H](O)[C@H]1O)OC([*])=O

The same reaction in each source database:
- ModelSEED: ATP + CPD-177 = ADP + H+ + 1-PHOSPHATIDYL-1D-MYO-INOSITOL-35-BISPH

Names: phosphatidylinositol 3-phosphate 5-kinase; 1-phosphatidylinositol-3-phosphate 5-kinase; 2.7.1.150-RXN.c; ATP:1-phosphatidyl-1D-myo-inositol-3-phosphate 5-phosphotransferase; type III PIP kinase
EC numbers: 2.7.1.150 (1-phosphatidylinositol-3-phosphate 5-kinase)
Source identifiers: ModelSEED rxn17668
MetaNetX MNXR174182
